Fatty acid reduction for biolumincescence: steps and enzymes across species

Class: Lipid metabolism. Curated in 11 organisms.

Members:
- Acyl transferase (EC 2.3.1.-), 13 proteins
- Long-chain acyl-protein thioester reductase (EC 1.2.1.50), 5 proteins: a long-chain fatty aldehyde + NADP(+) + CoA = a long-chain fatty acyl-CoA + NADPH + H(+)
- Long-chain-fatty-acid--luciferin-component ligase (EC 6.2.1.19), 4 proteins: a long-chain fatty acid + L-cysteinyl-[protein] + ATP = an S-(long-chain fatty acyl)-L-cysteinyl-[protein] + AMP + diphosphate
- Long-chain acyl-protein thioester reductase 1 (EC 1.2.1.50), 1 protein: a long-chain fatty aldehyde + NADP(+) + CoA = a long-chain fatty acyl-CoA + NADPH + H(+)
- Long-chain acyl-protein thioester reductase 2 (EC 1.2.1.50), 1 protein: a long-chain fatty aldehyde + NADP(+) + CoA = a long-chain fatty acyl-CoA + NADPH + H(+)
